Organism: Mus musculus

Receptors in cell-cell communication lists:
1. Itga5 (Integrin alpha-5): listed by ConnectomeDB2025; inferred from the human pair; PMID 34551592
2. Itgb1 (Integrin beta-1): listed by ConnectomeDB2025; inferred from the human pair; PMID 34551592

Ligand: Aggf1
Protein name: Angiogenic factor with G patch and FHA domains 1